# LacR regulon

Organism: Leuconostoc mesenteroides subsp. mesenteroides ATCC 8293
Source: RegPrecise 3
Regulator type: Transcription factor
Regulation mode: repressor
Size: 3 genes in 2 operons
Method: comparative genomics reconstruction; positions are relative to the first gene's start codon

Regulated operons:
- lacR. Site: AAAAATTAGTAAATGAT at -119 (score 5.4). Genes: lacR (LEUM_1063): Lactose utilization transcriptional regulator, LacI family.
- lacZ-lacS. Site: ATCATTTACTAATTTTT at -110 (score 5.4). Genes: lacZ (LEUM_1064): Beta-galactosidase (EC 3.2.1.23); lacS (LEUM_1065): Lactose and galactose permease, GPH translocator family.

Biological process: Lactose utilization
Effector: Lactose
Regulator family: LacI
Regulator locus tag: LEUM_1063
Regulog: LacR - Lactobacillaceae
